Liddle syndrome
KEGG disease H00242
Category: Cardiovascular disease

Liddle syndrome (LIDLS) is a rare form of autosomal dominant hypertension characterized by hypokalemic metabolic alkalosis, low-renin activity, and suppressed aldosterone secretion. The mutations in the epithelial Na+ channel gene cause failure of the protein endocytosis and accumulation of active channels at the cell surface, leading persistent absorption of Na+ and resulting in large blood volume and high blood pressure.

Genes
- (LIDLS1) SCNN1B (sodium channel epithelial 1 subunit beta)
- (LIDLS2) SCNN1G (sodium channel epithelial 1 subunit gamma)
- (LIDLS3) SCNN1A (sodium channel epithelial 1 subunit alpha)

Pathways
- Aldosterone-regulated sodium reabsorption (hsa04960)

Parent group
- High blood pressure

Classification
- Human diseases in ICD-11 classification > 11 Diseases of the circulatory system > Hypertensive diseases > BA04  Secondary hypertension

Cross-references
- ICD-11: BA04
- OMIM: 177200 618114 618126

References
- Rotin D. Role of the UPS in Liddle syndrome. BMC Biochem 9 Suppl 1:S5 (2008) doi:10.1186/1471-2091-9-S1-S5
- Lang F et al. Renal tubular transport and the genetic basis of hypertensive disease. Clin Exp Nephrol 9:91-9 (2005) doi:10.1007/s10157-005-0355-x
- Warnock DG. Liddle syndrome: genetics and mechanisms of Na+ channel defects. Am J Med Sci 322:302-7 (2001) doi:10.1097/00000441-200112000-00002
- Salih M et al. A Missense Mutation in the Extracellular Domain of alphaENaC Causes Liddle Syndrome. J Am Soc Nephrol 28:3291-3299 (2017) doi:10.1681/ASN.2016111163
